Reaction: acetyl-CoA (MNXM1104266) + Peptide (MNXM729068) = CoA (MNXM727276) + Nalpha Acetylpeptide (MNXM738981)
Not balanced or not checked.
Compounds:
- acetyl-CoA (MNXM1104266; chebi:57288), C23H34N7O17P3S, charge -4, SMILES CC(=O)SCCNC(=O)CCNC(=O)[C@H](O)C(C)(C)COP(=O)([O-])OP(=O)([O-])OC[C@H]1O[C@@H](N2C=NC3=C2N=CN=C3N)[C@H](O)[C@@H]1OP(=O)([O-])[O-]
- Peptide (MNXM729068; biggM:pepd)
- CoA (MNXM727276; chebi:57287), C21H32N7O16P3S, charge -4, SMILES CC(C)(COP(=O)([O-])OP(=O)([O-])OC[C@H]1O[C@@H](N2C=NC3=C2N=CN=C3N)[C@H](O)[C@@H]1OP(=O)([O-])[O-])[C@@H](O)C(=O)NCCC(=O)NCCS
- Nalpha Acetylpeptide (MNXM738981; biggM:apep)

The same reaction in each source database:
- BiGG: Coenzyme A + H+ + Nalpha Acetylpeptide C6H7N2O4R2 = Acetyl-CoA + Peptide C2H4NO2RC2H2NOR

Names: Peptide alpha N acetyltransferase
EC numbers: 2.3.1.88 (Transferred entry: 2.3.1.254, 2.3.1.255, 2.3.1.256, 2.3.1.257, 2.3.1.258 and 2.3.1.259)
Source identifiers: BiGG PEPAT
MetaNetX MNXR145939
